# MsmR regulon

Organism: Bacillus pumilus SAFR-032
Source: RegPrecise 3
Regulator type: Transcription factor
Regulation mode: repressor
Size: 5 genes in 1 operons
Method: comparative genomics reconstruction; positions are relative to the first gene's start codon

Regulated operons:
- msmR-msmE-msmF-msmG-melA. Site: ACTTGAAAGCGCTTTACCAA at -80 (score 4.4). Genes: msmR (BPUM_1754): Transcriptional regulator of alpha-galactoside utilization, LacI family; msmE (BPUM_1753): Multiple sugar ABC transporter, stachyose-binding protein; msmF (BPUM_1752): Multiple sugar ABC transporter, membrane-spanning permease protein MsmF; msmG (BPUM_1751): Multiple sugar ABC transporter, membrane-spanning permease protein MsmG; melA (BPUM_1750): Alpha-galactosidase (EC 3.2.1.22).

Biological process: Alpha-galactosides utilization
Effector: Alpha-galactosides
Regulator family: LacI
Regulator locus tag: BPUM_1754
Regulog: MsmR - Bacillales
